Transcription factor: TAF1 (TATA-box binding protein associated factor 1)
Species: Homo sapiens
Database: TRRUST v2
Content: regulatory links found by sentence-based text mining and checked by hand

Activated targets (2):
- AR (androgen receptor): PMID 20181722
- CDKN1A (cyclin dependent kinase inhibitor 1A): PMID 17996705

Targets, direction not stated (3):
- TBP (TATA-box binding protein): PMID 16858867
- LRIG2 (leucine rich repeats and immunoglobulin like domains 2): PMID 22721266
- SRC (SRC proto-oncogene, non-receptor tyrosine kinase): PMID 14993269
